A glycan

[Properties]
* Mass: 714.7 (Asn)
* Composition: (GlcNAc)2 (LFuc)1 (Man)1 (Asn)1

The glycan described above: (GlcNAc)2 (LFuc)1 (Man)1 (Asn)1
KEGG glycan G10871
